One lipid class (a kind of Fatty acyl-CoAs), from SwissLipids.
SMILES: CC(C)(COP([O-])(=O)OP([O-])(=O)OC[C@H]1O[C@H]([C@H](O)[C@@H]1OP([O-])([O-])=O)n1cnc2c(N)ncnc12)[C@@H](O)C(=O)NCCC(=O)NCCSC(=O)CC(O)[*]

This is 3-hydroxy fatty acyl-CoAs.